NTHL1
Organism: Homo sapiens
Identifier: P78549
Protein name: Endonuclease III-like protein 1

Regulation collected from pathway and interaction resources:
1. CDK1 (Cyclin-dependent kinase 1) activates NTHL1 [SIGNOR; PMID 27203178]
2. CREB1 (Cyclic AMP-responsive element-binding protein 1) activates NTHL1 [SPIKE; PMID 20864035]
3. TRIM26 (Tripartite motif-containing protein 26) inhibits NTHL1 [SIGNOR; PMID 29610152]
4. Signalling regulators without a cited paper, each activates NTHL1: TDG [Wang]
5. AR (Androgen receptor) regulates transcription of NTHL1 [HTRIdb; PMID 20610535]
6. BRCA1 (Breast cancer type 1 susceptibility protein) induces transcription of NTHL1 [NTNU.Curated; PMID 20185827]
7. MYC (Myc proto-oncogene protein) induces transcription of NTHL1 [DoRothEA-A, HTRI, HTRIdb, RegNetwork, TRED, DoRothEA confidence A; PMID 12695333]
8. POU2F1 (POU domain, class 2, transcription factor 1) induces transcription of NTHL1 [ExTRI, NTNU.Curated; PMID 20185827]
9. Transcription factors without a cited paper, each regulates transcription of NTHL1: ETS1 [ENCODE-proximal, JASPAR, RegNetwork, TRED, DoRothEA confidence C]
10. Binding partners, no direction known: ERCC5 [BioGRID, HINT, HPRD, SPIKE; PMID 15358233, 9927729, 16713569]; S100A12 [Cui2007, Wang]

Intercellular roles and location: intracellular